MNXR167492: reaction in the MetaNetX namespace

Reaction: octanoyl-CoA (MNXM1093479) + 1'-[1,2-diacyl-sn-glycero-3-phospho],3'-[1-acyl-sn-glycero-3-phospho]-glycerol (MNXM733508) = 1'-[1,2-diacyl-sn-glycero-3-phospho],3'-[1-acyl,2-octanoyl-sn-glycero-3-phospho]-glycerol (MNXM146730) + CoA (MNXM727276)
Mass and charge balanced.
Compounds:
- octanoyl-CoA (MNXM1093479; chebi:57386), C29H46N7O17P3S, charge -4, SMILES CCCCCCCC(=O)SCCNC(=O)CCNC(=O)[C@H](O)C(C)(C)COP(=O)([O-])OP(=O)([O-])OC[C@H]1O[C@@H](N2C=NC3=C2N=CN=C3N)[C@H](O)[C@@H]1OP(=O)([O-])[O-]
- 1'-[1,2-diacyl-sn-glycero-3-phospho],3'-[1-acyl-sn-glycero-3-phospho]-glycerol (MNXM733508; chebi:64743), C12H17O16P2*3, charge -2, SMILES [*]C(=O)OC[C@@H](O)COP(=O)([O-])OCC(O)COP(=O)([O-])OC[C@@H](COC([*])=O)OC([*])=O
- 1'-[1,2-diacyl-sn-glycero-3-phospho],3'-[1-acyl,2-octanoyl-sn-glycero-3-phospho]-glycerol (MNXM146730; chebi:75990), C20H31O17P2*3, charge -2, SMILES [*]C(=O)OC[C@H](COP(=O)([O-])OCC(O)COP(=O)([O-])OC[C@@H](COC([*])=O)OC(=O)CCCCCCC)OC([*])=O
- CoA (MNXM727276; chebi:57287), C21H32N7O16P3S, charge -4, SMILES CC(C)(COP(=O)([O-])OP(=O)([O-])OC[C@H]1O[C@@H](N2C=NC3=C2N=CN=C3N)[C@H](O)[C@@H]1OP(=O)([O-])[O-])[C@@H](O)C(=O)NCCC(=O)NCCS

The same reaction in each source database:
- Rhea 38623: 1'-[1,2-diacyl-sn-glycero-3-phospho],3'-[1-acyl-sn-glycero-3-phospho]-glycerol + octanoyl-CoA = 1'-[1,2-diacyl-sn-glycero-3-phospho],3'-[1-acyl,2-octanoyl-sn-glycero-3-phospho]-glycerol + CoA
